ak5 (ZFIN:ZDB-GENE-030131-8256)
GO-CAM causal activity model. Organism: Danio rerio.

Annotated activities:
- ak5 acts causally upstream of or within cilium assembly [mutant phenotype: PMID 27903883]